Glucose metabolism

Organism: Homo sapiens
Source: Reactome R-HSA-70326; GO: glucose metabolic process (GO:0006006)

Glucose is the major form in which dietary sugars are made available to cells of the human body. Its breakdown is a major source of energy for all cells, and is essential for the brain and red blood cells. Glucose utilization begins with its uptake by cells and conversion to glucose 6-phosphate, which cannot traverse the cell membrane. Fates open to cytosolic glucose 6-phosphate include glycolysis to yield pyruvate, glycogen synthesis, and the pentose phosphate pathway. In some tissues, notably the liver and kidney, glucose 6-phosphate can be synthesized from pyruvate by the pathway of gluconeogenesis.

Parent pathway: Carbohydrate metabolism
Sub-pathways:
- Gluconeogenesis
- Glycolysis

Participating genes (sub-pathways included) (84): AAAS, ADPGK, ALDOA, ALDOB, ALDOC, BPGM, ENO1, ENO2, ENO3, ENO4, FBP1, FBP2, G6PC1, G6PC2, G6PC3, GAPDH, GAPDHS, GCK, GCKR, GNPDA1, GNPDA2, GPI, HK1, HK2, HK3, HKDC1, NDC1, NUP107, NUP133, NUP153, NUP155, NUP160, NUP188, NUP205, NUP210, NUP214, NUP35, NUP37, NUP42, NUP43, NUP50, NUP54, NUP58, NUP62, NUP85, NUP88, NUP93, NUP98, PC, PCK1, PCK2, PFKFB1, PFKFB2, PFKFB3, PFKFB4, PFKL, PFKM, PFKP, PGAM1, PGAM2, PGK1, PGK2, PGM2L1, PKLR, PKM, POM121, POM121C, PPP2CA, PPP2CB, PPP2R1A, PPP2R1B, PPP2R5D, PRKACA, PRKACB, PRKACG, RAE1, RANBP2, SEC13, SEH1L, SLC37A1, SLC37A2, SLC37A4, TPI1, TPR